References for The G-Quadruplex-based K+ Channel (GQ-KC) Family (TC 1.D.297)
============================================================

Chattopadhayay, S., K.V. Banzal, and P. Talukdar. (2025). Photo-activation of Tolane-based Synthetic Ion Channel for Transmembrane Chloride Transport. Angew Chem Int Ed Engl 64: e202414354.
Liu, S., W. Xu, J. Zheng, K. Ngocho, H. Chen, K. Wang, S. Xiong, X. He, and J. Liu. (2024). G-quadruplex-Based Artificial Transmembrane Channels Induce Cancer Cell Apoptosis by Perturbing Potassium Ion Homeostasis. Adv Healthc Mater 13: e2402023.